MNXR181618: alcohol dehydrogenase [NAD(P)+]

Reaction: NADP(+) + isopimara-7,15-dienol = dehydroabietadienal + NADPH
Not balanced or not checked.
Compounds:
- NADP(+) (MNXM5; chebi:58349), C21H25N7O17P3, charge -3, SMILES NC(=O)C1=CC=C[N+]([C@@H]2O[C@H](COP(=O)([O-])OP(=O)([O-])OC[C@H]3O[C@@H](N4C=NC5=C4N=CN=C5N)[C@H](OP(=O)([O-])[O-])[C@@H]3O)[C@@H](O)[C@H]2O)=C1
- isopimara-7,15-dienol (MNXM738434; chebi:52484), C20H32O, charge 0, SMILES C=C[C@@]1(C)CC[C@H]2C(=CC[C@H]3[C@](C)(CO)CCC[C@]23C)C1
- dehydroabietadienal (MNXM734770; metacycM:CPD-8724), C20H28O, charge 0, SMILES CC(C)C1=CC=C2C(=C1)CCC1[C@](C)(C=O)CCC[C@]21C
- NADPH (MNXM738702; chebi:57783), C21H26N7O17P3, charge -4, SMILES NC(=O)C1=CN([C@@H]2O[C@H](COP(=O)([O-])OP(=O)([O-])OC[C@H]3O[C@@H](N4C=NC5=C4N=CN=C5N)[C@H](OP(=O)([O-])[O-])[C@@H]3O)[C@@H](O)[C@H]2O)C=CC1
EC numbers: 1.1.1.71 (alcohol dehydrogenase [NAD(P)(+)])

The same reaction in each source database:
- ModelSEED rxn36292 (alcohol dehydrogenase [NAD(P)+]; ALCOHOL-DEHYDROGENASE-NADP+-RXN.c.metaexp.CPD-8724_CPD-8726_NADP_NADPH; alcohol dehydrogenase [NAD(P)]; alcohol:NAD(P)+ oxidoreductase; aldehyde reductase (NADPH/NADH); retinal reductase): NADP + Isopimaradienol = NADPH + 3 H+ + dehydroabietadienal
